Ligand: Lys[Z(NO2)]-Val
Type: peptide

Targets:
Peptide transporter 1 [SLC15A1] (inhibitor, inhibition; pKi 5.7; human; PMID 14706812, 36697632)
Peptide transporter 2 [SLC15A2] (inhibitor, inhibition; pKi 7.0; human; PMID 16868651, 11751927)